SynGO synapse annotation of GABRA2
GO-CAM causal activity model. Organism: Homo sapiens.
Rationale: Electrophysiological characterisation of GABAA alpha 2 subunit overexpressed in HEK cells, with WC patch-clamp. rule: NAS_MFCC-BP rationale: Protein has ligand-gated ion channel receptor activity and is localized in the presynaptic membrane (shown with high-resolution technique). The inference to term ligand-gated ion channel activity involved in regulation of presynaptic membrane potential (GO:0099507) is trivial and non-controversial. Pinf_CC: [P23576] SyNGO ID 1266 (PMID:11168550, EM). Experimental description: No information on species given, also not in references to methods sections in older papers. 29/6/2018 Pim - I have selected 'human' as the species of the expressed protein. Since using a weaker NAS mechanism for annotation correct species assignment is not so important.
Gene products: GABRA2

Annotated activities:
1. ligand-gated monoatomic ion channel activity involved in regulation of presynaptic membrane potential, enabled by GABRA2 [PMID 22711532]